# O3-antigen biosynthesis alpha-1,3-galactosyltransferase
KEGG ortholog K24654
Symbol: wclR
EC: 2.4.1.343

[Functional classification]
* KEGG Orthology (KO) > Brite Hierarchies > Protein families: metabolism > Lipopolysaccharide biosynthesis proteins
* Enzymes > 2. Transferases > 2.4  Glycosyltransferases > 2.4.1  Hexosyltransferases > 2.4.1.343  UDP-Gal:alpha-D-GlcNAc-diphosphoundecaprenol alpha-1,3-galactosyltransferase
* Lipopolysaccharide biosynthesis proteins > O-antigen repeat unit

[Cross-references]
* COG: COG0438
* CAZy: GT4

[References]
* Ren Y et al. Characterization of Escherichia coli O3 and O21 O antigen gene clusters and development of serogroup-specific PCR assays. J Microbiol Methods 75:329-34 (2008) doi:10.1016/j.mimet.2008.07.010
* Chen C et al. Biochemical characterization of the novel alpha-1, 3-galactosyltransferase WclR from Escherichia coli O3. Carbohydr Res 430:36-43 (2016) doi:10.1016/j.carres.2016.04.012
